Curated chemical-gene interactions, Comparative Toxicogenomics Database
Organism: Sparus aurata

Effects on cell and tissue processes:
- [bisphenol A affects endocannabinoid signaling pathway] which results in decreased abundance of the compound, in Testis (PMID 31658598)
- [bisphenol A affects fatty acid derivative metabolic process] which results in decreased abundance of the compound, in Brain (PMID 29933238)
- [bisphenol A affects fatty acid derivative metabolic process] which results in decreased abundance of the compound, in Liver (PMID 29933238)
- [diisononyl phthalate affects fatty acid derivative metabolic process] which results in decreased abundance of the compound, in Brain (PMID 29933238)
- [diisononyl phthalate affects fatty acid derivative metabolic process] which results in decreased abundance of the compound, in Liver (PMID 29933238)

Compound: anandamide (MeSH C078814)
